XRCC3
Organism: Homo sapiens
Identifier: O43542
Protein name: DNA repair protein XRCC3

Regulation collected from pathway and interaction resources:
ATR (Serine/threonine-protein kinase ATR) activates XRCC3 [PhosphoSite, REACH, SIGNOR, Sparser, iPTMnet; PMID 23438602, 26354865, 30836272]
ATM (Serine-protein kinase ATM) acts on XRCC3 [SPIKE; PMID 17525332]
MYCN (N-myc proto-oncogene protein) induces transcription of XRCC3 [HTRI, HTRIdb, DoRothEA confidence D; PMID 16093321]
hsa-miR-4796-3p targets the mRNA of XRCC3 [miRTarBase; PMID 37460775]
Small molecules without a cited paper, each acts on XRCC3: 148124, 3385, 60838 [CancerDrugsDB]
Phosphorylation at Ser225 by ATR [PhosphoSite, REACH, SIGNOR, Sparser; PMID 23438602, 26354865, 30836272]
Binding partners, no direction known: FANCG [HPRD, Lit-BM-17, SPIKE; PMID 16621732, 18212739, 20450923]; RAD51C [HINT, HPRD, IntAct, Lit-BM-17, SPIKE; PMID 11331762, 11459987, 11744692, 11751635, 11842113, 12853621, 14704354, 15037616, 15115758, 15126333, 17114795, 24005329, 24141787, 26496610, 28864920, 34591612, 9469824, 16189514]; RAD51D [HPRD, SPIKE; PMID 11744692, 16189514]

Intercellular roles and location: intracellular